Relations of Homo sapiens DNAJC22 in Comparative Toxicogenomics Database, through Pathway Commons
This database curates links between chemicals and genes. Its gene-to-gene pairs are inferred by rule, often only because both genes are linked to the same chemical, so the cited papers may not show a direct effect.

DNAJC22 has its expression controlled by PPARA [PMID 19710929].
DNAJC22 is affected by 17beta-estradiol [PMID 23019147, 32622090]; 2,3,7,8-tetrachlorodibenzodioxine [PMID 20106945, 21632981, 22298810]; N(alpha)-methyl-L-tryptophan [PMID 31054353]; N-methyl-4-phenylpyridinium [PMID 24810058]; benzo[a]pyrene [PMID 27901495]; cadmium dichloride [PMID 26472689]; copper(II) sulfate [PMID 19549813]; cyclosporin A [PMID 20106945, 27989131]; formaldehyde [PMID 23649840]; hydrogen peroxide [PMID 20044591]; methylisothiazolinone [PMID 31629900]; niclosamide [PMID 36318118]; paracetamol [PMID 29067470]; pirinixic acid [PMID 19710929]; rotenone [PMID 29955902]; silicon dioxide [PMID 25895662]; sodium arsenite [PMID 34032870]; triclosan [PMID 30510588]; valproic acid [PMID 29154799]; vorinostat [PMID 27188386].